MIR4680 (Homo sapiens): relations recorded in Comparative Toxicogenomics Database

MIR4680 is affected by sodium arsenite [PMID 34032870].